Polypeptide chain elongation in Francisella tularensis subsp. mediasiatica (strain FSC147)

Class: Protein biosynthesis

Member: Elongation factor P, gene efp (FTM_1620), UniProt B2SE64
  Location: Cytoplasm
  Function: Involved in peptide bond synthesis. Alleviates ribosome stalling that occurs when 3 or more consecutive Pro residues or the sequence PPG is present in a protein, possibly by augmenting the peptidyl transferase activity of the ribosome. Modification of Lys-34 is required for alleviation.
  Evidence for the pathway: by sequence model
